EC 4.1.1.28: aromatic-L-amino-acid decarboxylase (BRENDA) (part 9 of 11)
Reaction: L-Dopa = dopamine + CO2

pH range:
- 5-8.5 (pH 5.0: about 45% of maximal activity, pH 8.5: about 45% of maximal activity, adrenal medulla enzyme); Bos taurus [Nishigaki 1988]
- 5.5-8.5 (pH 5.5: about 55% of maximal activity, pH 8.5: about 35% of maximal activity, brain enzyme); Bos taurus [Nishigaki 1988]
- 7-10 (about 50% of maximal activity at pH 7.0 and at pH 10.0); Papaver somniferum [Facchini 1995]
- 7-10 (pH 7.0: about 50% of maximal activity, pH 10.0: about 35% of maximal activity, L-Trp); Micrococcus percitreus [Nakazawa 1974a]

Temperature optimum:
- 36 °C; Penicillium raistrickii [Niedens 1999]
- 37 °C (assay at); Homo sapiens, Mus musculus [Kokkinou 2008, Lopez-Contreras 2008, Vassiliou 2008]

pI:
- 5.6-5.9 (isoelectric focusing); Dirofilaria immitis [Tang 2001]
- 5.7 (estimated from amino acid sequence); Vitis vinifera x Vitis riparia [Pan 2012]
- 5.9; Catharanthus roseus [Facchini 2000]
- 6 (calculated); Bacillus atrophaeus [Yuwen 2013]
- 6.1 (calculated from amino acid sequence); Azumapecten farreri [Zhou 2011]
- 6.2 (isoelectric focusing gel); Penicillium raistrickii [Niedens 1999]
- Mitragyna speciosa calculated 6 [Charoonratana 2013]

pH stability:
- 10 (30°C, 60 min, about 40% loss of activity); Micrococcus percitreus [Nakazawa 1981a]
- 11 (30°C, 60 min, about 85% loss of activity); Micrococcus percitreus [Nakazawa 1981a]
- 4 (30°C, 60 min, about 70% loss of activity); Micrococcus percitreus [Nakazawa 1981a]
- 5 (30°C, 60 min, about 35% loss of activity); Micrococcus percitreus [Nakazawa 1981a]
- 6-7 (30°C, 60 min, stable); Micrococcus percitreus [Nakazawa 1981a]
- 6-7 (the enzyme is stable for 60 min between pH 6.0 and 7.0); Micrococcus percitreus [Nakazawa 1981b]
- 8 (30°C, 60 min, about 20% loss of activity); Micrococcus percitreus [Nakazawa 1981a]

Thermal stability:
- in the presence of high concentrations of pyridoxal phosphate, glycerol or potassium phosphate buffer, pH 7.0, stability against heating increases; Micrococcus percitreus [Nakazawa 1981a]
- 30 °C (60 min, stable between pH 6.0 and 7.0); Micrococcus percitreus [Nakazawa 1981a]
- 35 °C (pH 7.0, 5 min, stable until); Micrococcus percitreus [Nakazawa 1981a]
- 35-50 °C (the purified enzyme is stable until 35°C for 60 min but rapidly inactivated at above 50°C); Micrococcus percitreus [Nakazawa 1981b]
- 50 °C (pH 7.0, 5 min, rapid inactivation above); Micrococcus percitreus [Nakazawa 1981a]

Stability:
- complete loss of activity by limited tryptic proteolysis; Sus scrofa [Tancini 1988]
- graduall decrease in activity by repeated freezing and thawing; Sus scrofa [Voltattorni 1987]
- instability of the apo form of aromatic L-amino acid decarboxylase in vivo and in vitro, implications for the involvement of the flexible loop that covers the active site; Rattus norvegicus [Matsuda 2004]
- neither pyridoxal 5’-phosphate deficiency nor the addition of 4-deoxypyridoxine affected aromatic L-amino acid decarboxylase stability over 8 h with protein synthesis inhibited.; Homo sapiens [Allen 2010]
- no loss of activity after lyophilization; Sus scrofa [Voltattorni 1987]
- three cycles of freezing, -45°C, and thawing have no effect on enzyme activity, in 0.10 M sodium phosphate buffer, pH 7.2, containg 1 mM dithiothreitol and 10% glycerol; Drosophila melanogaster [Clark 1978]

Storage:
- -20°C, 0.1 M potassium phosphate buffer, 0.1 mM dithiothreitol, stable for at least 2 months; Sus scrofa [Voltattorni 1987]
- -20°C, stable for at least 2 months; Sus scrofa [Voltattorni 1979]
- 0°C, 0.05-0.01 M sodium phosphate buffer, pH 7.2, 1 mM dithiothreitol, stable for 6 weeks; Drosophila melanogaster [Clark 1978]
- 4°C, 40% loss of activity after 10 days; Cavia porcellus [Lovenberg 1971]
- 5°C, 0.5 M potassium phosphate buffer pH 7.0 containing 20% (v/v) glycerol and 10 mM pyridoxal phosphate, more than 10 months, no loss of activity; Micrococcus percitreus [Nakazawa 1981b]
- 5°C, in 0.5 M potassium phosphate buffer, pH 7.0, 20% glycerol, 1 mM pyridoxal phosphate and 19 mM 2-mercaptoethanol, stable for more than 10 months; Micrococcus percitreus [Nakazawa 1981a]

Oxidation stability:
- reaction specificity with D-aromatic amino acids does not change in presence or absence of O2, the reaction with L-aromatic amino acids seems to be affected by O2; Sus scrofa [Bertoldi 2000]

Crystal structure:
- apoenzyme, to 2.9 A resolution. The apoenzyme exists in an unexpected open conformation. Compared to the pig kidney holoenzyme, the dimer subunits move 20 A apart and the two active sites become solvent exposed. Complete achievement of the closed conformation of the dimer is not essential for Schiff base formation and pyridoxal 5'-phosphate binding to the intermediate monomer is able to induce rearrangement of loop1. Covalent binding of the cofactor can only be achieved after an initial rearrangement towards the closed conformation; Homo sapiens [Giardina 2011]
- density functional theory and real-time dynamics studies. In the crystal structure, residue Asp 271 interacts with the pyridine nitrogen atom of pyridoxal 5'-phosphate through H-bonding in both native and substrate-bound enzyme. Residue Thr 246 is in close proximity to the oxygen atom of 3-OH of the pyridoxal 5'-phosphate pyridine ring only in substrate-bound enzyme. In the ligand-free enzyme, this distance is not favorable for hydrogen bonding; Sus scrofa [Chakrabarty 2012]
- modeling of complex with inhibitor epigallocatechin-3-gallate. Epigallocatechin-3-gallate does not affect the quaternary structure of the enzyme and remains stable in the active site throughout the entire trajectory. After 700 ps of simulation, epigallocatechin-3-gallate moves deeper into the active site. While adopting this conformation, epigallocatechin-3-gallate actually fills the binding pocket and blocks its entrance pathway; Sus scrofa [Ruiz-Perez 2012]

Cloning:
- cDNA; Rattus norvegicus, Tenebrio molitor [Husebye 2000, Kim 2000, Ishida 2002]
- cDNA, alternative mRNA splice variants, neuronal and nonneuronal; Homo sapiens [Siaterli 2003]
- cloning and expression of wild-type DDC and Y332F and T246A mutants in SVS370 Escherichia coli cells.; Sus scrofa [Bertoldi 2008]
- coexpression of tyrosine hydroxylase, GTP cyclohydrolase I, aromatic amino acid decarboxylase, and vesicular monoamine transporter 2 from a helper virus-free herpes simplex virus type 1 vector supports high-level, long-term biochemical and behavioral correction of a rat model of Parkinson's disease; Homo sapiens [Sun 2004]
- DDC genotyping; Homo sapiens [Portaro 2018]
- developed an adeno-associated virus vector that contains human AADC cDNA under the control of the cytomegalovirus promoter. Infusion of this vector into the striatum of parkinsonian rats and monkeys improves L-DOPA responsiveness by improving AADC-mediated conversion of L-DOPA to dopamine; Homo sapiens [Doroudchi 2005]
- expressed in Escherichia coli; Sus scrofa, Solanum lycopersicum, Homo sapiens [Borri Voltattorni 2002, Bertoldi 2000, Tieman 2006, Kokkinou 2008, Chalatsa 2011a]
- expressed in Escherichia coli BL21 (DE3)-Transetta cells; Azumapecten farreri [Zhou 2011]
- expressed in Escherichia coli expression vector pFLAG-1; Mus musculus [Duchemin 2010]
- expressed in Escherichia coli XL-1 Blue cells; Homo sapiens [Bratland 2007]
- expressed in LNCaP cells; Homo sapiens [Margiotti 2007]
- expressed in MN-9D cells; Rattus norvegicus [Tehranian 2006]
- expression in a mouse cell line using a bovine papilloma virus-derived expression vector containg the full coding region of the bovine enzyme; Bos taurus [Park 1992]
- expression in COS cells; Homo sapiens [Sumi 1990]
- expression in Escherichia coli; Papaver somniferum, Mitragyna speciosa, Homo sapiens, Bacillus atrophaeus [Facchini 1995, Charoonratana 2013, Hoefig 2012, Giardina 2011, Yuwen 2013]
- expression in Escherichia coli using a T7 RNA polymerase expression system; Rattus norvegicus [Jebai 1997]
- gene ddc, located on chromosome 7p12.2, sequence comparisons, in addition to a TATA box, a strong promoter is detectedin the human DDC gene. It contains three positive regulatory elements located from position -560 bp to -1. Another two negative regulatory cis-elements are detected in between -9000 and 560 and 396-31. An alternative-promoter mechanism for regulating tissue-specific expression of DDC gene is observed; Homo sapiens [Sanchez-Jimenez 2016]
- human AADC gene is cloned into a Adeno-associated virus type 2 shuttle plasmid, and a recombinant Adeno-associated virus type 2 containing hAADC under the control of the cytomegalovirus promoter is generated by a triple transfection technique; Homo sapiens [Cunningham 2008]
- in a primate model of Parkinson disease, intrastriatal infusion of an adeno-associated viral vector containing the AADC gene results in robust gene expression; Homo sapiens [Eberling 2008]
- knockdown (silencing) of gene expression (RNA interference) results in a significant reduction of melanization of Sephadex beads at 24 h after injection. The average proportion of mosquitoes that completely melanized beads is 28% compared with 64% when the control green fluorescent protein is injected; Anopheles gambiae [Paskewitz 2008]
- mutant enzyme K303A is expressed in Escherichia coli SVS370 cells; Homo sapiens [Bertoldi 2009]
- plant expression vectors introduced into Agrobacterium tumefaciens GV3101; Nicotiana tabacum [Di Fiore 2002]
- prediction and cloning of the promoter, a 3 kbp fragment flanking the Ddc gene. Development of a simple method combining a green fluorescent protein-reporter assay in vivo with TA-cloning; Oryzias latipes [Fujimori 2009]
- recombinant expression in Escherichia coli; Homo sapiens, Sus scrofa, Rattus norvegicus [Bertoldi 2014]
- splice variant of L-Dopa decarboxylase lacking exons 10-15 of the full-length transcript but includes an alternative exon 10; Homo sapiens [Vassilacopoulou 2004]
- TDC encoded by a single-copy gene,TDC gene used to transform tobacco, Canola and potato plants and callus and root cultures from Peganum harmala; Catharanthus roseus [Facchini 2000]
- two autonomously regulated genes, TDC1 and TDC2; Camptotheca acuminata [Facchini 2000]

Purification:
- affinity chromatography using monoclonal antibody; Bos taurus [Nishigaki 1988]
- ammonium sulfate precipitation and Q-Sepharose column chromatography; Catharanthus roseus [Sangwan 1998]
- ammonium sulfate precipitation, DEAE-Sephadex column chromatography, and Sephadex G-200 gel filtration; Micrococcus percitreus [Nakazawa 1981b]
- commentary; Sus scrofa [Bertoldi 2008]
- DEAE-cellulose chromatography; Drosophila melanogaster, Aedes aegypti, Ceratitis capitata, Bombyx mori, Manduca sexta [Hodgetts 2006]
- Discovery C18 column chromatography, gel filtration; Homo sapiens [Bertoldi 2009]
- either protein A-agarose column chromatography or anti-FLAG M2 affinity gel filtration; Mus musculus [Duchemin 2010]
- Ni2+ affinity chromatography; Solanum lycopersicum [Tieman 2006]
- Ni2+ chelating Sepharose column chromatography; Azumapecten farreri [Zhou 2011]
- partial; Phalaris aquatica, Rattus norvegicus, Locusta migratoria [Baxter 1972, Bender 1977, Nagy 2002]
- protamine sulfate precipitation, ammonium sulfate precipitation, DEAE-Sephadex A-50 column chromatography, and Sephadex G-200 gel filtration; Micrococcus percitreus [Nakazawa 1974b]
- recombinant enzyme; Rattus norvegicus, Sus scrofa, Homo sapiens [Jebai 1997, Borri Voltattorni 2002, Bertoldi 2000, Siaterli 2003]

Application:
- analysis (development o a high-throughput assay for testing of inhibitors); Homo sapiens [Ren 2014]
- analysis (loss of dopa decarboxylase appears to result in similar phenotypes as those of aromatic L-amino acid decarboxylase deficiency, thus zebrafish could be a good model for investigating pathogenetic mechanisms of aromatic L-amino acid decarboxylase deficiency in children); Danio rerio [Shih 2013]
- drug development (Parkinson disease, gene therapy, initiation of a phase I safety trial); Homo sapiens [Eberling 2008]
- drug development (the enzyme is a target for drug development in the therapy of either Parkinson's disease or aromatic amino acid decarboxylase deficiency); Homo sapiens [Bertoldi 2014]
- medicine (Because epileptic attacks can be treated with appropriate antiepileptic drugs, a confirmation whether patients with AADC deficiency have both non-epileptic and epileptic seizures in varying proportions, is necessary. The differentiation of epileptic seizures from involuntary non-epileptic movements, such as short-lasting dystonic attacks, chorea, or myoclonus, is indispensable for the adequate treatment of patients with AADC deficiency.); Homo sapiens [Ito 2008]
- medicine (DDC mRNA expression is a potential tissue biomarker in colorectal adenocarcinoma); Homo sapiens [Kontos 2010]
- medicine (Development of therapy of patients with aromatic L-amino acid decarboxylase deficiency. Drug therapy in patients with AADC deficiency aims at correcting the central and peripheral deficiency of serotonin and catecholamines. Treatment is very challenging. There are no established treatment schemes or clear dosages for the individual drugs.); Homo sapiens [Manegold 2009]
- medicine (coexpression of tyrosine hydroxylase, GTP cyclohydrolase I, aromatic amino acid decarboxylase, and vesicular monoamine transporter 2 from a helper virus-free herpes simplex virus type 1 vector supports high-level, long-term biochemical and behavioral correction of a rat model of Parkinson's disease); Homo sapiens [Sun 2004]
- medicine (combination treatment of Adeno-associated virus type-2 containing human AADC gene, with oral levodopa is a novel therapeutic approach in patients with Parkinson disease); Homo sapiens [Cunningham 2008]
- medicine (development of dopamine treatment ainst Parkinson's disease, drug target for treatment of neurodgenerative diseases); Sus scrofa [Bertoldi 2003]
- medicine (diagnosis of neuroblastoma, both tyrosine hydroxylase mRNA and DDC mRNA could be useful for stratifying patients into different treatment groups in future clinical trials.); Homo sapiens [Traeger 2008]
- medicine (enzyme is responsible for thyronamine biosynthesis via decarboxylation of thyroid hormone. In addition, patients with aromatic L-amino acid decarboxylase-deficiency display thyronamines in plasma at levels similar to those of healthy controls); Homo sapiens [Hoefig 2012]
- medicine (novel approaches in the fight against the pathological conditions that the enzyme is implicated in such as cancer, schizophrenia, psychosis and Parkinson's disease); Mus musculus [Poulikakos 2001]
- medicine (potential of DDC expression, at the mRNA level, as a novel biomarker in prostate cancer); Homo sapiens [Avgeris 2008]
- medicine (the presence of a natural occurring ddc inhibitor in a peripheral tissue, may have interesting implications for future pharmacological treatment of neurodegenerative diseases such as inhibition of peripheral ddc, as well as, therapeutic approaches of neoplasias that are characterized by elevated levels of Ddc expression); Mus musculus [Vassiliou 2008]
- medicine (therapy of Parkinson disease); Mus musculus, Homo sapiens, Rattus norvegicus [Hadjiconstantinou 2008]
- medicine (there is no association between single nucleotide polymorphisms in the DDC gene and suicidal behavior); Homo sapiens [Giegling 2009]
- pharmacology (biosynthesis of pharmaceutically important monoterpenoid indole alkaloids); Drosophila melanogaster, Sus scrofa, Solanum lycopersicum, Cinchona calisaya, Catharanthus roseus, Cinchona officinalis, Camptotheca acuminata, Homo sapiens [Facchini 2000]
- synthesis (artemisinic acid can be used as a promising elicitor, especially for the production of therapeutically important indole alkaloids); Catharanthus roseus [Liu 2014]
- synthesis (preparation of valuable biochemical and diagnostic tools); Sus scrofa [Borri Voltattorni 2002]

References:
[Nakazawa 1974a] Nakazawa, H.; Kumagai, H.; Yamada, H. Constitutive aromatic L-amino acid decarboxylase from Micrococcus percitreus (1974), Biochem. Biophys. Res. Commun., 61, 75-82.
[Baxter 1972] Baxter, C.; Slaytor, M. Partial purification and some properties of tryptophan decarboxylase from Phalaris tuberosa (1972), Phytochemistry, 11, 2763-2766.
[Bender 1977] Bender, D.A.; Coulson, W.F. Aromatic amino acid decarboxylase: pH-dependence of substrates and inhibitors (1977), Biochem. Soc. Trans., 5, 1353-1356.
[Lovenberg 1971] Lovenberg, W. Aromatic L-amino acid decarboxylase (guinea pig kidney) (1971), Methods Enzymol., 17B, 652-656.
[Clark 1978] Clark, W.C.; Pass, P.S.; Venkataraman, B.; Hodgetts, R.B. Dopa decarboxylase from Drosophila melanogaster. Purification, characterization and an analysis of mutants (1978), Mol. Gen. Genet., 162, 287-297.
[Voltattorni 1979] Voltattorni, C.B.; Minelli, A.; Vecchini, P.; Fiori, A.; Turano, C. Purification and characterization of 3,4-dihydroxyphenylalanine decarboxylase from pig kidney (1979), Eur. J. Biochem., 93, 181-188.
[Nakazawa 1981a] Nakazawa, H.; Kumagai, H.; Yamada, H. Aromatic L-amino acid decarboxylase from Micrococcus percitreus. Purification, crystallization and properties (1981), Agric. Biol. Chem., 45, 2543-2552.
[Voltattorni 1987] Voltattorni, C.B.; Giartosio, A.; Turano, C. Aromatic-L-amino acid decarboxylase from pig kidney (1987), Methods Enzymol., 142, 179-187.
[Nishigaki 1988] Nishigaki, I.; Ichinose, H.; Tamai, K.; Nagatsu, T. Purification of aromatic L-amino acid decarboxylase from bovine brain with a monoclonal antibody (1988), Biochem. J., 252, 331-335.
[Facchini 1995] Facchini, P.J.; de Luca, V. Expression in Escherichia coli and partial characterization of two tyrosine/dopa decarboxylases from opium poppy (1995), Phytochemistry, 38, 1119-1126.
[Sumi 1990] Sumi, C.; Ichinose, H.; Nagatsu, T. Characterization of recombinant human aromatic L-amino acid decarboxylase expressed in COS cells (1990), J. Neurochem., 55, 1075-1078.
[Jebai 1997] Jebai, F.; Hanoun, N.; Hamon, M.; Thibault, J.; Peltre, G.; Gros, F.; Krieger, M. Expression, purification, and characterization of rat aromatic L-amino acid decarboxylase in Escherichia coli (1997), Protein Expr. Purif., 11, 185-194.
[Park 1992] Park, D.H.; Kim, K.T.; Choi, M.U.; Samanta, H.; Joh, T.H. Characterization of bovine aromatic L-amino acid decarboxylase expressed in a mouse cell line: comparison with native enzyme (1992), Mol. Brain Res., 16, 232-238.
[Tancini 1988] Tancini, B.; Dominici, P.; Simmaco, M.; Schinina, M.E.; Barra, D.; Voltattorini, C.B. Limited tryptic proteolysis of pig kidney 3,4-dihydroxyphenylalanine decarboxylase (1988), Arch. Biochem. Biophys., 260, 569-576.
[Borri Voltattorni 2002] Borri Voltattorni, C.; Bertoldi, M.; Bianconi, S.; Deng, W.p.; Wong, K.; Kim, I.; Herbert, B.; Kirk, K.L. Behavior of fluorinated analogs of L-(3,4-dihydroxyphenyl)alanine and L-threo-(3,4-dihydroxyphenyl)serine as substrates for Dopa decarboxylase (2002), Biochem. Biophys. Res. Commun., 295, 107-111.
[Bertoldi 2000] Bertoldi, M.; Borri Voltattorni, C. Reaction of dopa decarboxylase with L-aromatic amino acids under aerobic and anaerobic conditions (2000), Biochem. J., 352, 533-538.
[Bertoldi 2003] Bertoldi, M.; Borri Voltattorni, C. Reaction and substrate specificity of recombinant pig kidney DOPA decarboxylase under aerobic and anaerobic conditions (2003), Biochim. Biophys. Acta, 1647, 42-47.
[Tang 2001] Tang, L.; Frank, G. Identification and characterization of an aromatic amino acid decarboxylase from the filarial nematode, Dirofilaria immitis (2001), Biol. Chem., 382, 115-122.
[Husebye 2000] Husebye, E.S.; Boe, A.S.; Rorsman, F.; Kaempe, O.; Aakvaag, A.; Rygh, T.; Flatmark, T.; Haavik, J. Inhibition of aromatic L-amino acid decarboxylase activity by human autoantibodies (2000), Clin. Exp. Immunol., 120, 420-423.
[Kim 2000] Kim, M.H.; Joo, C.H.; Cho, M.Y.; Kwon, T.H.; Lee, K.M.; Natori, S.; Lee, T.H.; Lee, B.L. Bacterial-injection-induced syntheses of N-beta-alanyldopamine and DOPA decarboxylase in the hemolymph of coleopteran insect, Tenebrio molitor larvae (2000), Eur. J. Biochem., 267, 2599-2608.
[Ishida 2002] Ishida, Y.; Yokoyama, C.; Inatomi, T.; Yagita, K.; Dong, X.; Yan, L.; Yamaguchi, S.; Nagatsu, I.; Komori, T.; Kitahama, K.; Okamura, H. Circadian rhythm of aromatic L-amino acid decarboxylase in the rat suprachiasmatic nucleus: gene expression and decarboxylating activity in clock oscillating cells (2002), Genes Cells, 7, 447-459.
[Niedens 1999] Niedens, B.R.; Parker, S.R.; Stierle, D.B.; Stierle, A.A. First fungal aromatic L-amino acid decarboxylase from a paclitaxel-producing Penicillium raistrickii (1999), Mycologia, 91, 619-626.
[Nagy 2002] Nagy, L.; Hiripi, L. Role of tyrosine, DOPA and decarboxylase enzymes in the synthesis of monoamines in the brain of the locust (2002), Neurochem. Int., 41, 9-16.
[Poulikakos 2001] Poulikakos, P.; Vassilacopoulou, D.; Fragoulis, E.G. L-DOPA decarboxylase association with membranes in mouse brain (2001), Neurochem. Res., 26, 479-485.
[Siaterli 2003] Siaterli, M.Z.; Vassilacopoulou, D.; Fragoulis, E.G. Cloning and expression of human placental L-Dopa decarboxylase (2003), Neurochem. Res., 28, 797-803.
[Facchini 2000] Facchini, P.J.; Huber-Allanach, K.L.; Tari, L.W. Plant aromatic L-amino acid decarboxylases: evolution, biochemistry, regulation, and metabolic engineering applications (2000), Phytochemistry, 54, 121-138.
[Di Fiore 2002] Di Fiore, S.; Li, Q.; Leech, M.J.; Schuster, F.; Emans, N.; Fischer, R.; Schillberg, S. Targeting tryptophan decarboxylase to selected subcellular compartments of tobacco plants affects enzyme stability and in vivo function and leads to a lesion-mimic phenotype (2002), Plant Physiol., 129, 1160-1169.
[Sun 2004] Sun, M.; Kong, L.; Wang, X.; Holmes, C.; Gao, Q.; Zhang, G.R.; Pfeilschifter, J.; Goldstein, D.S.; Geller, A.I. Coexpression of tyrosine hydroxylase, GTP cyclohydrolase I, aromatic amino acid decarboxylase, and vesicular monoamine transporter 2 from a helper virus-free herpes simplex virus type 1 vector supports high-level, long-term biochemical and behavioral correction of a rat model of Parkinson's disease (2004), Hum. Gene Ther., 15, 1177-1196.
[Matsuda 2004] Matsuda, N.; Hayashi, H.; Miyatake, S.; Kuroiwa, T.; Kagamiyama, H. Instability of the apo form of aromatic L-amino acid decarboxylase in vivo and in vitro: implications for the involvement of the flexible loop that covers the active site (2004), J. Biochem., 135, 33-42.
[Doroudchi 2005] Doroudchi, M.M.; Liauw, J.; Heaton, K.; Zhen, Z.; Forsayeth, J.R. Adeno-associated virus-mediated gene transfer of human aromatic L-amino acid decarboxylase protects mixed striatal primary cultures from L-DOPA toxicity (2005), J. Neurochem., 93, 634-640.
[Vassilacopoulou 2004] Vassilacopoulou, D.; Sideris, D.C.; Vassiliou, A.G.; Fragoulis, E.G. Identification and characterization of a novel form of the human L-dopa decarboxylase mRNA (2004), Neurochem. Res., 29, 1817-1823.
[Hodgetts 2006] Hodgetts, R.B.; OKeefe, S.L. Dopa decarboxylase: a model gene-enzyme system for studying development, behavior, and systematics (2006), Annu. Rev. Entomol., 51, 259-284.
[Bratland 2007] Bratland, E.; Wolff, A.S.; Haavik, J.; Kaempe, O.; Skoeldberg, F.; Perheentupa, J.; Bredholt, G.; Knappskog, P.M.; Husebye, E.S. Epitope mapping of human aromatic L-amino acid decarboxylase (2007), Biochem. Biophys. Res. Commun., 353, 692-698.
[Tehranian 2006] Tehranian, R.; Montoya, S.E.; Van Laar, A.D.; Hastings, T.G.; Perez, R.G. Alpha-synuclein inhibits aromatic amino acid decarboxylase activity in dopaminergic cells (2006), J. Neurochem., 99, 1188-1196.
[Margiotti 2007] Margiotti, K.; Wafa, L.A.; Cheng, H.; Novelli, G.; Nelson, C.C.; Rennie, P.S. Androgen-regulated genes differentially modulated by the androgen receptor coactivator L-dopa decarboxylase in human prostate cancer cells (2007), Mol. Cancer, 6, 38.
[Tieman 2006] Tieman, D.; Taylor, M.; Schauer, N.; Fernie, A.R.; Hanson, A.D.; Klee, H.J. Tomato aromatic amino acid decarboxylases participate in synthesis of the flavor volatiles 2-phenylethanol and 2-phenylacetaldehyde (2006), Proc. Natl. Acad. Sci. USA, 103, 8287-8292.
[Bertoldi 2008] Bertoldi, M.; Cellini, B.; Montioli, R.; Borri Voltattorni, C. Insights into the mechanism of oxidative deamination catalyzed by DOPA decarboxylase (2008), Biochemistry, 47, 7187-7195.
[Kokkinou 2008] Kokkinou, I.; Nikolouzou, E.; Hatzimanolis, A.; Fragoulis, E.G.; Vassilacopoulou, D. Expression of enzymatically active L-DOPA decarboxylase in human peripheral leukocytes (2008), Blood Cells Mol. Dis., 42, 92-98.
[Avgeris 2008] Avgeris, M.; Koutalellis, G.; Fragoulis, E.G.; Scorilas, A. Expression analysis and clinical utility of L-Dopa decarboxylase (DDC) inprostate cancer (2008), Clin. Biochem., 41, 1140-1149.
[Hadjiconstantinou 2008] Hadjiconstantinou, M.; Neff, N.H. Enhancing aromatic L-amino acid decarboxylase activity: implications for L-DOPA treatment in Parkinsons disease (2008), CNS Neurosci. Ther., 14, 340-351.
[Paskewitz 2008] Paskewitz, S.M.; Andreev, O. Silencing the genes for dopa decarboxylase or dopachrome conversion enzyme reduces melanization of foreign targets in Anopheles gambiae (2008), Comp. Biochem. Physiol. B, 150, 403-408.
[Ito 2008] Ito, S.; Nakayama, T.; Ide, S.; Ito, Y.; Oguni, H.; Goto, Y.; Osawa, M. Aromatic L-amino acid decarboxylase deficiency associated with epilepsy mimicking non-epileptic involuntary movements (2008), Dev. Med. Child Neurol., 50, 876-878.
[Traeger 2008] Traeger, C.; Vernby, A.; Kullman, A.; Ora, I.; Kogner, P.; Kagedal, B. mRNAs of tyrosine hydroxylase and dopa decarboxylase but not of GD2 synthase are specific for neuroblastoma minimal disease and predicts outcome for children with high-risk disease when measured at diagnosis (2008), Int. J. Cancer, 123, 2849-2855.
[Lopez-Contreras 2008] Lopez-Contreras, A.J.; Galindo, J.D.; Lopez-Garcia, C.; Castells, M.T.; Cremades, A.; Penafiel, R. Opposite sexual dimorphism of 3,4-dihydroxyphenylalanine decarboxylase in the kidney and small intestine of mice (2008), J. Endocrinol., 196, 615-624.
[Manegold 2009] Manegold, C.; Hoffmann, G.F.; Degen, I.; Ikonomidou, H.; Knust, A.; Laass, M.W.; Pritsch, M.; Wilichowski, E.; Hoerster, F. Aromatic L-amino acid decarboxylase deficiency: clinical features, drug therapy and follow-up (2009), J. Inherit. Metab. Dis., 32, 371-380.
[Fujimori 2009] Fujimori, K.E. Characterization of the regulatory region of the dopa decarboxylase dene in Medaka: an in vivo green fluorescent protein reporter assay combined with a simple TA-cloning method (2009), Mol. Biotechnol., 41, 224-235.
[Cunningham 2008] Cunningham, J.; Pivirotto, P.; Bringas, J.; Suzuki, B.; Vijay, S.; Sanftner, L.; Kitamura, M.; Chan, C.; Bankiewicz, K.S. Biodistribution of adeno-associated virus type-2 in nonhuman primates after convection-enhanced delivery to brain (2008), Mol. Ther., 16, 1267-1275.
[Vassiliou 2008] Vassiliou, A.G.; Fragoulis, E.G.; Vassilacopoulou, D. Detection, purification and identification of an endogenous inhibitor of L-dopa decarboxylase activity from human placenta (2008), Neurochem. Res., 34, 1089-1100.
[Eberling 2008] Eberling, J.L.; Jagust, W.J.; Christine, C.W.; Starr, P.; Larson, P.; Bankiewicz, K.S.; Aminoff, M.J. Results from a phase I safety trial of hAADC gene therapy for Parkinson disease (2008), Neurology, 70, 1980-1983.
[Bertoldi 2009] Bertoldi, M.; Voltattorni, C.B. Multiple roles of the active site lysine of Dopa decarboxylase (2009), Arch. Biochem. Biophys., 488, 130-139.
[Allen 2010] Allen, G.F.; Neergheen, V.; Oppenheim, M.; Fitzgerald, J.C.; Footitt, E.; Hyland, K.; Clayton, P.T.; Land, J.M.; Heales, S.J. Pyridoxal 5’-phosphate deficiency causes a loss of aromatic L-amino acid decarboxylase in patients and human neuroblastoma cells, implications for aromatic L-amino acid decarboxylase and vitamin B(6) deficiency states (2010), J. Neurochem., 114, 87-96.
[Giegling 2009] Giegling, I.; Moreno-De-Luca, D.; Calati, R.; Hartmann, A.M.; Moeller, H.J.; De Ronchi, D.; Rujescu, D.; Serretti, A. Tyrosine hydroxylase and DOPA decarboxylase gene variants in personality traits (2009), Neuropsychobiology, 59, 23-27.
[Kontos 2010] Kontos, C.K.; Papadopoulos, I.N.; Fragoulis, E.G.; Scorilas, A. Quantitative expression analysis and prognostic significance of L-DOPA decarboxylase in colorectal adenocarcinoma (2010), Br. J. Cancer, 102, 1384-1390.
[Duchemin 2010] Duchemin, A.M.; Neff, N.H.; Hadjiconstantinou, M. Aromatic L-amino acid decarboxylase phosphorylation and activation by PKGIalpha in vitro (2010), J. Neurochem., 114, 542-552.
[Chalatsa 2011a] Chalatsa, I.; Nikolouzou, E.; Fragoulis, E.G.; Vassilacopoulou, D. L-Dopa decarboxylase expression profile in human cancer cells (2011), Mol. Biol. Rep., 38, 1005-1011.
[Pan 2012] Pan, Q.H.; Chen, F.; Zhu, B.Q.; Ma, L.Y.; Li, L.; Li, J.M. Molecular cloning and expression of gene encoding aromatic amino acid decarboxylase in Vidal blanc grape berries (2012), Mol. Biol. Rep., 39, 4319-4325.
[Zhou 2011] Zhou, Z.; Yang, J.; Wang, L.; Zhang, H.; Gao, Y.; Shi, X.; Wang, M.; Kong, P.; Qiu, L.; Song, L. A Dopa decarboxylase modulating the immune response of scallop Chlamys farreri (2011), PLoS ONE, 6, e18596.
[Ren 2014] Ren, J.; Zhang, Y.; Jin, H.; Yu, J.; Zhou, Y.; Wu, F.; Zhang, W. Novel inhibitors of human DOPA decarboxylase extracted from Euonymus glabra Roxb. (2014), ACS Chem. Biol., 9, 897-903.
[Charoonratana 2013] Charoonratana, T.; Wungsintaweekul, J.; Keawpradub, N.; Verpoorte, R. Molecular cloning and expression of tryptophan decarboxylase from Mitragyna speciosa (2013), Acta Physiol. Plant., 35, 2611-2621.
[Chakrabarty 2012] Chakrabarty, K.; Gupta, S.N.; Das, G.K.; Roy, S. Theoretical studies on the pyridoxal-5-phosphate dependent enzyme dopa decarboxylase: effect of Thr 246 residue on the co-factor-enzyme binding and reaction mechanism (2012), Indian J. Biochem. Biophys., 49, 155-164.
[Ruiz-Perez 2012] Ruiz-Perez, M.V.; Pino-Angeles, A.; Medina, M.A.; Sanchez-Jimenez, F.; Moya-Garcia, A.A. Structural perspective on the direct inhibition mechanism of EGCG on mammalian histidine decarboxylase and DOPA decarboxylase (2012), J. Chem. Inf. Model., 52, 113-119.
[Hoefig 2012] Hoefig, C.S.; Renko, K.; Piehl, S.; Scanlan, T.S.; Bertoldi, M.; Opladen, T.; Hoffmann, G.F.; Klein, J.; Blankenstein, O.; Schweizer, U.; Koehrle, J. Does the aromatic L-amino acid decarboxylase contribute to thyronamine biosynthesis? (2012), Mol. Cell. Endocrinol., 349, 195-201.
[Shih 2013] Shih, D.F.; Hsiao, C.D.; Min, M.Y.; Lai, W.S.; Yang, C.W.; Lee, W.T.; Lee, S.J. Aromatic L-amino acid decarboxylase (AADC) is crucial for brain development and motor functions (2013), PLoS ONE, 8, e71741.
[Giardina 2011] Giardina, G.; Montioli, R.; Gianni, S.; Cellini, B.; Paiardini, A.; Voltattorni, C.B.; Cutruzzola, F. Open conformation of human DOPA decarboxylase reveals the mechanism of PLP addition to Group II decarboxylases (2011), Proc. Natl. Acad. Sci. USA, 108, 20514-20519.
[Yuwen 2013] Yuwen, L.; Zhang, F.; Chen, Q.; Lin, S.; Zhao, Y.; Li, Z. The role of aromatic L-amino acid decarboxylase in bacillamide C biosynthesis by Bacillus atrophaeus C89 (2013), Sci. Rep., 3, 1753.
[Liu 2014] Liu, J.; Zhu, J.; Tang, L.; Wen, W.; Lv, S.; Yu, R. Enhancement of vindoline and vinblastine production in suspension-cultured cells of Catharanthus roseus by artemisinic acid elicitation (2014), World J. Microbiol. Biotechnol., 30, 175-180 .
[Nakazawa 1981b] Nakazawa, H.; Kumagai, H.; Yamada, H. Aromatic L-amino acid decarboxylase from Micrococcus percitreus purification, crystallization and properties (1981), Agric. Biol. Chem., 45, 2543-2552 .
[Sangwan 1998] Sangwan, R.S.; Mishra, S.; Kumar, S. Direct fluorometry of phase-extracted tryptamine-based fast quantitative assay of L-tryptophan decarboxylase from Catharanthus roseus leaf (1998), Anal. Biochem., 255, 39-46 .
[Nakazawa 1974b] Nakazawa, H.; Kumagai, H.; Yamada, H. Constitutive aromatic L-amino acid decarboxylase from Micrococcus percitreus (1974), Biochem. Biophys. Res. Commun., 61, 75-82 .
[Bertoldi 2014] Bertoldi, M. Mammalian dopa decarboxylase structure, catalytic activity and inhibition (2014), Arch. Biochem. Biophys., 546, 1-7 .
[Portaro 2018] Portaro, S.; Gugliandolo, A.; Scionti, D.; Cammaroto, S.; Morabito, R.; Leonardi, S.; Fraggetta, F.; Bramanti, P.; Mazzon, E. When dysphoria is not a primary mental state a case report of the role of the aromatic L-aminoacid decarboxylase (2018), Medicine (Baltimore), 97, e10953 .
[Sanchez-Jimenez 2016] Sanchez-Jimenez, F.; Pino-Angeles, A.; Rodriguez-Lopez, R.; Morales, M.; Urdiales, J.L. Structural and functional analogies and differences between histidine decarboxylase and aromatic l-amino acid decarboxylase molecular networks biomedical implications (2016), Pharmacol. Res., 114, 90-102 .